Curated chemical-gene interactions, Comparative Toxicogenomics Database
Organism: Mus musculus

The compound results in decreased phosphorylation of protein:
- Foxo1 (PMID 33034787)

The compound results in decreased expression of protein:
- Irf4 (PMID 33034787)

The compound results in increased expression of protein:
- Mstn (PMID 33034787)

The compound results in increased activity of protein:
- Nr1i3 (PMID 15802384)

Interactions in context:
- the compound inhibits the reaction [Puromycin Aminonucleoside results in increased expression of RHOA protein] (PMID 16452496)
- [the compound co-treated with Doxorubicin] results in increased expression of SOD2 protein (PMID 19147586)

Compound: Fluvastatin (MeSH D000077340)
